Per2 (MGI:MGI:1195265)
Organism: Mus musculus
Type: Gene Ontology causal activity model

Annotated activities:
- Per2 acts causally upstream of or within negative regulation of transcription by RNA polymerase II [PMID 9989497]
- Per2 acts causally upstream of or within circadian rhythm [PMID 12843397]
- Per2 has protein binding; input Dhx9 [PMID 22767893]
- Per2 has protein binding; input Setx [PMID 22767893]
- Per2 has protein binding; input Ncbp1 [PMID 22767893]
- Per2 has protein binding; input Per3 [PMID 9856466]
- Per2 has protein binding; input Ddx5 [PMID 22767893]
Other statements:
- Per2 (located in cytoplasm) [PMID 15689618]
- Per2 (located in nucleus) [PMID 15689618]